Organism: Homo sapiens

Receptors in cell-cell communication lists:
FGFR1 (Fibroblast growth factor receptor 1): listed by Cellinker (via LIANA), NicheNet v2
GP6 (Platelet glycoprotein VI): listed by Cellinker (via LIANA), NicheNet v2
PLVAP (Plasmalemma vesicle-associated protein): listed by Cellinker (via LIANA), NicheNet v2
GPC4 (Glypican-4): listed by NicheNet v2
NRXN2 (Neurexin-2): listed by NicheNet v2
NRXN3 (Neurexin-3): listed by NicheNet v2

Ligand: FGFRL1
Protein name: Fibroblast growth factor receptor-like 1